Ortholog: putative oxidoreductase
KEGG ortholog K18535
Symbol: thnA
